A biochemical reaction

Equation:
alpha-Kdo-(2->8)-alpha-Kdo-(2->4)-alpha-Kdo-(2->6)-lipid IVA + CMP-3-deoxy-D-manno-octulosonate <=> alpha-Kdo-(2->8)-[alpha-Kdo-(2->4)]-alpha-Kdo-(2->4)-alpha-Kdo-(2->6)-lipid IVA + CMP

Compounds:
- CMP (C00055, C9H14N3O8P)
- CMP-3-deoxy-D-manno-octulosonate (C04121, C17H26N3O15P)
- alpha-Kdo-(2->8)-alpha-Kdo-(2->4)-alpha-Kdo-(2->6)-lipid IVA (C19875, C92H166N2O44P2)
- alpha-Kdo-(2->8)-[alpha-Kdo-(2->4)]-alpha-Kdo-(2->4)-alpha-Kdo-(2->6)-lipid IVA (C19876)

Substrate-product pairs:
- CMP / CMP-3-deoxy-D-manno-octulosonate (RC00009)
- alpha-Kdo-(2->8)-alpha-Kdo-(2->4)-alpha-Kdo-(2->6)-lipid IVA / alpha-Kdo-(2->8)-[alpha-Kdo-(2->4)]-alpha-Kdo-(2->4)-alpha-Kdo-(2->6)-lipid IVA (RC00077)

This reaction is CMP-3-deoxy-D-manno-oct-2-ulosonate:(KDO)3-lipid IVA 3-deoxy-D-manno-oct-2-ulosonate transferase [(2->4) glycosidic bond-forming].
KEGG reaction R09765

Enzymes:
- (Kdo)3-lipid IVA (2-4) 3-deoxy-D-manno-octulosonic acid transferase (EC 2.4.99.15)

Comment:
- Same as: R09766

Cross-references:
- RHEA: 28161
